Pathway: LPS lipid A biosynthesis
Organism: Gluconobacter oxydans (strain 621H) (Gluconobacter suboxydans)

Class: Bacterial outer membrane biogenesis

Member: Bifunctional protein GlmU, gene glmU (GOX0006), UniProt Q5FUY6, EC 2.7.7.23, 2.3.1.157
  alpha-D-glucosamine 1-phosphate + acetyl-CoA = N-acetyl-alpha-D-glucosamine 1-phosphate + CoA + H(+) [RHEA:13725]
  N-acetyl-alpha-D-glucosamine 1-phosphate + UTP + H(+) = UDP-N-acetyl-alpha-D-glucosamine + diphosphate [RHEA:13509]
  Cofactors: Mg(2+)
  Location: Cytoplasm
  Evidence for the pathway: by sequence model
Member: Lipid-A-disaccharide synthase, gene lpxB (GOX0260), UniProt Q5FUA3, EC 2.4.1.182
  a lipid X + a UDP-2-N,3-O-bis[(3R)-3-hydroxyacyl]-alpha-D-glucosamine = a lipid A disaccharide + UDP + H(+) [RHEA:67828]
  Evidence for the pathway: by sequence model
